PTK6 Activates STAT3

Organism: Homo sapiens
Source: Reactome R-HSA-8849474; GO: positive regulation of receptor signaling pathway via JAK-STAT (GO:0046427)

Part of: Signaling by PTK6

PTK6-mediated phosphorylation activates STAT3 transcription factor via STAP2 adapter protein. STAT3 transcriptional target SOCS3 is a negative regulator of PTK6 and inhibits PTK6-mediated phosphorylation of STAT3, thus creating a negative feedback loop (Liu et al. 2006, Ikeda et al. 2009, Ikeda et al. 2010). PTK6 may also activate STAT5-mediated transcription (Ikeda et al. 2011).
Evidence (PubMed): 19393627, 20929863, 16568091, 21205088

Steps in order:

(1) Activated PTK6 binds STAP2
Activated PTK6 (BRK) binds STAP2 (Ikeda et al. 2009).
Inputs: STAP2 + p-Y342-PTK6
Outputs: p-Y342-PTK6:STAP2
Compartment: cytosol
Where:
  p-Y342-PTK6: with O4'-phospho-L-tyrosine at 342
  p-Y342-PTK6:STAP2 = complex of STAP2, p-Y342-PTK6
Evidence (PubMed): 19393627
Follows, from another pathway: ERBB2 promotes PTK6 autophosphorylation (in ERBB2 Activates PTK6 Signaling)
Followed by: step 2

(2) BRK phosphorylates STAP2
Activated PTK6 (BRK) phosphorylates STAP2 at tyrosine residue Y250 (Ikeda et al. 2009).
Inputs: p-Y342-PTK6:STAP2 + ATP
Outputs: ADP + p-Y342-BRK:p-Y250-STAP2
Compartment: cytosol
Enzyme or catalyst: p-Y342-PTK6:STAP2, protein tyrosine kinase activity (active unit: p-Y342-PTK6) (EC 2.7.10.2)
Where:
  p-Y342-BRK:p-Y250-STAP2 = complex of p-Y250-STAP2, p-Y342-PTK6
  p-Y250-STAP2: with O4'-phospho-L-tyrosine at 250
Evidence (PubMed): 19393627
Followed by: step 3

(3) STAP2 recruits STAT3 to PTK6
STAP2 binds to STAT3 and promotes STAT3 activation (Ikeda et al. 2009, Minoguchi et al. 2003). Phosphorylation of STAP2 at tyrosine residue Y250 (Minoguchi et al. 2003, Ikeda et al. 2009) and possibly also Y322 (Minoguchi et al. 2003) is needed for STAT3 binding. Phosphorylation of STAP2 by PTK6 at tyrosine Y250 enables STAP2 to simultaneously interact with PTK6 (BRK) and STAT3, thus recruiting STAT3 to PTK6 (Ikeda et al. 2009, Ikeda et al. 2010). The pleckstrin homology (PH) domain of STAP2 binds to PTK6, while the SH2 domain and the C-terminus of STAP2 interact with STAT3 (Ikeda et al. 2010).
STAP2 may promote nuclear translocation of PTK6, which could be dependent on STAT3 binding (Ikeda et al. 2010). STAP2 protein levels are negatively regulated by the E3 ubiquitin ligase CBL. CBL can form a complex with STAP2, but the direct ubiquitination of STAP2 by CBL has not been demonstrated (Sekine et al. 2009). PTK6, on the other hand, promotes CBL protein down-regulation (Kang and Lee 2013).
Inputs: STAT3 + p-Y342-BRK:p-Y250-STAP2
Outputs: p-Y342-BRK:p-Y250-STAP2:STAT3
Compartment: cytosol
Where:
  p-Y342-BRK:p-Y250-STAP2:STAT3 = complex of STAT3, p-Y342-BRK:p-Y250-STAP2
Evidence (PubMed): 12540842, 19401194, 19393627, 23352614, 20929863
Followed by: step 4
Leads on, in another pathway, to: PTK6 phosphorylates STAT3 (in Cytoprotection by HMOX1)

(4) PTK6 phosphorylates STAT3
Activated PTK6 (BRK) phosphorylates STAT3 on tyrosine residue Y705. PTK6-mediated phosphorylation of STAT3 is promoted by STAP2 and inhibited by SOCS3 (Liu et al. 2006, Ikeda et al. 2010).
Inputs: ATP + p-Y342-BRK:p-Y250-STAP2:STAT3
Outputs: ADP + p-Y705-STAT3(1-770) + p-Y342-BRK:p-Y250-STAP2
Compartment: cytosol
Enzyme or catalyst: p-Y342-BRK:p-Y250-STAP2:STAT3, protein tyrosine kinase activity (active unit: p-Y342-PTK6) (EC 2.7.10.2)
Where:
  p-Y705-STAT3(1-770): with O4'-phospho-L-tyrosine at 705
Evidence (PubMed): 16568091, 20929863
Followed by: step 5

(5) Phosphorylated STAT3 Forms Dimers
As inferred from mouse, both non-phosphorylated and phosphorylated STAT3 can form dimers and enter the nucleus. Phosphorylation of STAT3 appears to change the equilibrium between these states, causing accumulation of phosphorylated STAT3 in the nucleus. Phosphorylated STAT3 dimers also activate transcription more efficiently.
Inputs: 2 p-Y705-STAT3(1-770)
Outputs: 2x(p-Y705-STAT3)
Compartment: cytosol
Where:
  2x(p-Y705-STAT3) = complex of 2 p-Y705-STAT3(1-770)
Follows, from another pathway: p-Y705-STAT3 dissociates from IL6 receptor (in Activation of STAT3 by cadherin engagement); MET phosphorylates STAT3 (in MET activates STAT3); Phosphorylated STAT3 Dissociates from Leptin Receptor (in Signaling by Leptin)
Followed by: step 6

(6) Phosphorylated STAT3 Dimer Translocates to the Nucleus
As inferred from mouse, both non-phosphorylated and phosphorylated STAT3 are imported and exported from the nucleus. Phosphorylation shifts the equilibrium distribution of STAT3 to the nucleus.
Inputs: 2x(p-Y705-STAT3) [cytosol]
Outputs: 2x(p-Y705-STAT3) [nucleoplasm]
Followed by: step 7

(7) STAT3 binds SOCS3 promoter
The promoter of the SOCS3 gene contains two STAT binding/response elements (SREs), in between the AP-1 site and the SP1/SP3 site. STAT3, the AP-1 (FOS:JUN) complex and SP1 or SP3 can all contribute to SOCS3 induction (Wiejak et al. 2012), which depends on the cellular context. In some cell types, binding of STAT3 may be necessary (Isobe et al. 2006) for stimulation of SOCS3 transcription. STAT1 but not STAT3 is important for SOCS3 induction downstream of interferon-gamma (IFNG) signaling (Gatto et al. 2004). STAT3 needs to be phosphorylated on tyrosine residue Y705 in order to bind the SOCS3 promoter and activate SOCS3 transcription (Yang et al. 2010).
Inputs: 2x(p-Y705-STAT3) + SOCS3 gene
Outputs: p-Y705-STAT3 dimer:SOCS3 Gene
Compartment: nucleoplasm
Where:
  p-Y705-STAT3 dimer:SOCS3 Gene = complex of 2x(p-Y705-STAT3), SOCS3 gene
Evidence (PubMed): 16300827, 22311708, 21098664, 14742442
Followed by: step 8

(8) STAT3 stimulates SOCS3 expression
Binding of STAT3 to STAT response elements (SREs) in the promoter of the SOCS3 gene stimulates SOCS3 transcription (Yang et al. 2010, Wiejak et al. 2012).
Inputs: SOCS3 gene [nucleoplasm]
Outputs: SOCS3 [cytosol]
Positive regulators: p-Y705-STAT3 dimer:SOCS3 Gene [nucleoplasm] (active unit: 2x(p-Y705-STAT3))
Evidence (PubMed): 22311708, 21098664
Followed by: step 9

(9) SOCS3 binds activated PTK6
SOCS3, induced by activated STAT3, binds autophosphorylated PTK6 (BRK) and inhibits its catalytic activity and phosphorylation of STAT3, thus creating a negative feedback loop (Liu et al. 2006). The SH2 domain of SOCS3 binds to the kinase domain of autophosphorylated PTK6. Autophosphorylation of PTK6 on tyrosine residue Y251 (not shown) may be necessary for SOCS3 binding. Inhibition of the kinase activity of PTK6 requires the kinase inhibitory region (KIR) of SOCS3. SOCS3 may also modestly reduce PTK6 protein levels by recruiting ubiquitin ligases to PTK6, which requires the SOCS box of SOCS3 (Gao et al. 2012).
Inputs: SOCS3 + p-Y342-PTK6
Outputs: p-Y342-BRK:SOCS3
Compartment: cytosol
Where:
  p-Y342-BRK:SOCS3 = complex of SOCS3, p-Y342-PTK6
Evidence (PubMed): 22547065, 16568091
Follows, from another pathway: ERBB2 promotes PTK6 autophosphorylation (in ERBB2 Activates PTK6 Signaling)

Members (4): PTK6, SOCS3, STAP2, STAT3